acyl-[acyl-carrier-protein]:malonyl-[acyl-carrier-protein] C-acyltransferase (decarboxylating)
KEGG reaction R02768

Equation:
Acyl-[acyl-carrier protein] + Malonyl-[acyl-carrier protein] <=> 3-Oxoacyl-[acyl-carrier protein] + CO2 + Acyl-carrier protein

Compounds:
  CO2 (C00011, CO2)
  Acyl-[acyl-carrier protein] (C00173, C3H4OSR2)
  Acyl-carrier protein (C00229, HSR)
  3-Oxoacyl-[acyl-carrier protein] (C00685, C3H2O2SR2)
  Malonyl-[acyl-carrier protein] (C01209, C3H3O3SR)

Pathways:
  Fatty acid biosynthesis (map00061)
  Metabolic pathways (map01100)

Enzymes:
  beta-ketoacyl-[acyl-carrier-protein] synthase II (EC 2.3.1.179)
  beta-ketoacyl-[acyl-carrier-protein] synthase I (EC 2.3.1.41)

Orthologs:
  3-oxoacyl-[acyl-carrier-protein] synthase I (fabB, K00647): E. coli fabB
  3-oxoacyl-[acyl-carrier-protein] synthase II (fabF, OXSM, K09458): human OXSM; budding yeast CEM1; Arabidopsis FAB1, AT2G04540, KASI; E. coli fabF

Comment:
  Reaction class
  RC00039  C00173_C00229

Cross-references:
  RHEA: 22839
